PDCD1 (Homo sapiens): relations recorded in PhosphoSitePlus

PDCD1 has its phosphorylation controlled by CDK1 [PMID 36104103].